Equilin
Pimephales promelas, Comparative Toxicogenomics Database, MeSH D004857

Equilin results in increased activity of protein:
- ESR1 (PMID 24689804)
